WASF2 (WAS protein family, member 2)
Signalling relations curated in SPIKE. Organism: Homo sapiens.

Member of: WAS/F (family)
Upstream: ABL1 activates (+) WASF2 by phosphorylation [ 0, PMID 15657136] [Colicelli 2010, PMID 20841568]
Interacts with: CYFIP2 (IP) [PMID 15048123]; GAS7 [PMID 16055720]; NCKAP1 (IP) [PMID 15048123]; ABI3 (IP) [PMID 17101133]; FYN (IP) [PMID 16713569]; ABI1 (IP) [PMID 15048123]; BAIAP2 (IP) [PMID 11130076, 16713569]